Context-dependent roles of PRDM1 in hematological malignancies
PRDM1-mediated epigenetic and transcriptional repression mechanisms: a key hub in immune differentiation, tumor progression, and inflammatory responses. Zongliang Xu, et al. Front Immunol. 2026 Jun 18;17(NA). PMC13325422, F3

Context-dependent roles of PRDM1 in hematological malignancies. This schematic summarizes the major regulatory roles of PRDM1 in representative hematological malignancies. In DLBCL, PRDM1 downregulation is associated with MDR1-mediated chemotherapy resistance. In EN-NK/T-NT, miR-223-mediated suppression of PRDM1 and dysregulation of the PI3K/AKT pathway contribute to tumor progression. In ALCL, loss of PRDM1 is associated with lymphoma progression, whereas PRDM1 restoration suppresses tumor growth and promotes apoptosis. In NK-cell lymphoma (NKCL), PRDM1 represses MYC and induces G2/M cell-cycle arrest. In AML, PRDM1 promotes PD-1 and TIGIT expression in T cells, contributing to T-cell exhaustion and imp aired anti-leukemia immunity

Automatic matches of the figure's words to Homo sapiens gene names (unchecked): PRDM1, TP53, MYC, TIGIT
